Pathway: glycolysis
Organism: Treponema pallidum subsp. pallidum (strain SS14)

Class: Carbohydrate degradation

Sub-pathway: D-glyceraldehyde 3-phosphate and glycerone phosphate from D-glucose
Step 2 of 4: Glucose-6-phosphate isomerase, gene pgi (TPASS_0475), UniProt B2S370, EC 5.3.1.9
  alpha-D-glucose 6-phosphate = beta-D-fructose 6-phosphate [RHEA:11816]
  Location: Cytoplasm
  Function: Catalyzes the reversible isomerization of glucose-6-phosphate to fructose-6-phosphate.
  Evidence for the pathway: by sequence model

Sub-pathway: D-glyceraldehyde 3-phosphate from glycerone phosphate
Step 1 of 1: Triosephosphate isomerase, gene tpiA (TPASS_0537), UniProt B2S3C9, EC 5.3.1.1
  D-glyceraldehyde 3-phosphate = dihydroxyacetone phosphate [RHEA:18585]
  Location: Cytoplasm
  Evidence for the pathway: by sequence model

Sub-pathway: pyruvate from D-glyceraldehyde 3-phosphate
Step 2 of 5: Phosphoglycerate kinase, gene pgk (TPASS_0538), UniProt B2S3D0, EC 2.7.2.3
  (2R)-3-phosphoglycerate + ATP = (2R)-3-phospho-glyceroyl phosphate + ADP [RHEA:14801]
  Location: Cytoplasm
  Evidence for the pathway: by sequence model
Step 3 of 5: 2,3-bisphosphoglycerate-dependent phosphoglycerate mutase, gene gpmA (TPASS_0168), UniProt B2S2B5, EC 5.4.2.11
  (2R)-2-phosphoglycerate = (2R)-3-phosphoglycerate [RHEA:15901]
  Evidence for the pathway: by sequence model
Step 4 of 5: Enolase, gene eno (TPASS_0817), UniProt B2S455, EC 4.2.1.11
  (2R)-2-phosphoglycerate = phosphoenolpyruvate + H2O [RHEA:10164]
  Cofactors: Mg(2+)
  Location: Cytoplasm. Secreted. Cell surface
  Evidence for the pathway: by sequence model
